MNXR200042: reaction in the MetaNetX namespace

Reaction: a reduced two electron carrier (MNXM36) + O2 (MNXM735438) + (5S)-hydroxy-(6E,8Z,11Z,14Z)-eicosatetraenoate (MNXM739655) = (5S,15S)-dihydroxy-(6E,8Z,11Z,13E)-eicosatetraenoate (MNXM735120) + Acceptor (MNXM8975) + H2O (WATER)
Not balanced or not checked.
Compounds:
- a reduced two electron carrier (MNXM36; metacycM:Donor-H2), H4*, charge 0, SMILES [H][*]([H])([H])[H]
- O2 (MNXM735438; chebi:15379), O2, charge 0, SMILES O=O
- (5S)-hydroxy-(6E,8Z,11Z,14Z)-eicosatetraenoate (MNXM739655; chebi:90632), C20H31O3, charge -1, SMILES CCCCC/C=C\C/C=C\C/C=C\C=C\[C@@H](O)CCCC(=O)[O-]
- (5S,15S)-dihydroxy-(6E,8Z,11Z,13E)-eicosatetraenoate (MNXM735120; chebi:90813), C20H31O4, charge -1, SMILES CCCCC[C@H](O)/C=C/C=C\C/C=C\C=C\[C@@H](O)CCCC(=O)[O-]
- Acceptor (MNXM8975; keggC:C00028)
- H2O (WATER; mnx:WATER), H2O, charge 0, SMILES [H]O[H]

The same reaction in each source database:
- MetaCyc RXN-23434: 5(S)-HETE + dioxygen + a reduced two electron carrier => 5(S),15(S)-diHETE + an oxidized electron carrier + H2O
